diacetylmonoxime
Rattus norvegicus, Comparative Toxicogenomics Database, MeSH C004717

Diacetylmonoxime results in decreased expression of:
- Acta2 (PMID 11868461)

Interactions in context:
- diacetylmonoxime inhibits the reaction [Dichlorvos results in decreased activity of BCHE protein] (PMID 1276991)
- diacetylmonoxime inhibits the reaction [Isoflurophate results in decreased activity of BCHE protein] (PMID 1276991)

Effects on cell and tissue processes:
- diacetylmonoxime promotes the reaction [Hypochlorous Acid results in increased cell death], in Myocytes, Cardiac, Cells, Cultured (PMID 16142696)
- diacetylmonoxime affects electron transport chain, in Heart (PMID 11009471)
